Organism: Escherichia coli O45:K1 (strain S88 / ExPEC)

Sub-pathway: isopentenyl diphosphate from 1-deoxy-D-xylulose 5-phosphate
Step 2 of 6: 2-C-methyl-D-erythritol 4-phosphate cytidylyltransferase, gene ispD (ECS88_3017), UniProt B7MKM1, EC 2.7.7.60
  2-C-methyl-D-erythritol 4-phosphate + CTP + H(+) = 4-CDP-2-C-methyl-D-erythritol + diphosphate [RHEA:13429]
  Function: Catalyzes the formation of 4-diphosphocytidyl-2-C-methyl-D-erythritol from CTP and 2-C-methyl-D-erythritol 4-phosphate (MEP).
  Evidence for the pathway: by sequence model
Step 3 of 6: 4-diphosphocytidyl-2-C-methyl-D-erythritol kinase, gene ispE (ECS88_1276), UniProt B7MKB0, EC 2.7.1.148
  4-CDP-2-C-methyl-D-erythritol + ATP = 4-CDP-2-C-methyl-D-erythritol 2-phosphate + ADP + H(+) [RHEA:18437]
  Function: Catalyzes the phosphorylation of the position 2 hydroxy group of 4-diphosphocytidyl-2C-methyl-D-erythritol.
  Evidence for the pathway: by sequence model
Step 4 of 6: 2-C-methyl-D-erythritol 2,4-cyclodiphosphate synthase, gene ispF (ECS88_3016), UniProt B7MKM0, EC 4.6.1.12
  4-CDP-2-C-methyl-D-erythritol 2-phosphate = 2-C-methyl-D-erythritol 2,4-cyclic diphosphate + CMP [RHEA:23864]
  Cofactors: a divalent metal cation
  Function: Involved in the biosynthesis of isopentenyl diphosphate (IPP) and dimethylallyl diphosphate (DMAPP), two major building blocks of isoprenoid compounds. Catalyzes the conversion of 4-diphosphocytidyl-2-C-methyl-D-erythritol 2-phosphate (CDP-ME2P) to 2-C-methyl-D-erythritol 2,4-cyclodiphosphate (ME-CPP) with a corresponding release of cytidine 5-monophosphate (CMP).
  Evidence for the pathway: by sequence model
Step 5 of 6: 4-hydroxy-3-methylbut-2-en-1-yl diphosphate synthase (flavodoxin), gene ispG (ECS88_2691), UniProt B7MI00, EC 1.17.7.3
  (2E)-4-hydroxy-3-methylbut-2-enyl diphosphate + oxidized [flavodoxin] + H2O + 2 H(+) = 2-C-methyl-D-erythritol 2,4-cyclic diphosphate + reduced [flavodoxin] [RHEA:43604]
  Cofactors: [4Fe-4S] cluster
  Evidence for the pathway: by sequence model
Step 6 of 6: 4-hydroxy-3-methylbut-2-enyl diphosphate reductase, gene ispH (ECS88_0028), UniProt B7MAE9, EC 1.17.7.4
  isopentenyl diphosphate + 2 oxidized [2Fe-2S]-[ferredoxin] + H2O = (2E)-4-hydroxy-3-methylbut-2-enyl diphosphate + 2 reduced [2Fe-2S]-[ferredoxin] + 2 H(+) [RHEA:24488]
  dimethylallyl diphosphate + 2 oxidized [2Fe-2S]-[ferredoxin] + H2O = (2E)-4-hydroxy-3-methylbut-2-enyl diphosphate + 2 reduced [2Fe-2S]-[ferredoxin] + 2 H(+) [RHEA:24825]
  Cofactors: [4Fe-4S] cluster
  Function: Catalyzes the conversion of 1-hydroxy-2-methyl-2-(E)-butenyl 4-diphosphate (HMBPP) into a mixture of isopentenyl diphosphate (IPP) and dimethylallyl diphosphate (DMAPP). Acts in the terminal step of the DOXP/MEP pathway for isoprenoid precursor biosynthesis.
  Evidence for the pathway: by sequence model

Pathway: isopentenyl diphosphate biosynthesis via DXP pathway (isoprenoid biosynthesis) in Escherichia coli O45:K1 (strain S88 / ExPEC).
